Curated chemical-gene interactions, Comparative Toxicogenomics Database
Organism: Homo sapiens

The compound results in decreased expression of protein:
- AKT1, IL6, NFKB1, NOS2, PTGS2, TNF (PMID 35084093)

Effects on cell and tissue processes:
- the compound results in increased negative regulation of cell-matrix adhesion, in Cell Line, Tumor, Urinary Bladder (PMID 35084093)
- the compound results in increased negative regulation of mitochondrial membrane potential, in Cell Line, Tumor, Urinary Bladder (PMID 35084093)
- the compound results in increased positive regulation of apoptotic process, in Cell Line, Tumor, Urinary Bladder (PMID 35084093)
- the compound results in increased wound healing, spreading of cells, in Cell Line, Tumor, Urinary Bladder (PMID 35084093)

Compound: corilagin (MeSH C049096)
